Bifidobacterium shunt (MetaCyc pathway; reactions matched in BKMS-react)

1. 2-phospho-D-glycerate = 3-phospho-D-glycerate
   enzyme: phosphoglycerate mutase (2,3-diphosphoglycerate-dependent) (EC 5.4.2.11) [Homo sapiens PGAM1, PGAM2, PGAM4, BPGM; Mus musculus Pgam1, Pgam2, Bpgm; Saccharomyces cerevisiae S288C GPM1, GPM2, GPM3; Escherichia coli K-12 gpmA; Arabidopsis thaliana gpmA1, gpmA2]; phosphoglycerate mutase (2,3-diphosphoglycerate-independent) (EC 5.4.2.12) [Escherichia coli K-12 gpmI; Arabidopsis thaliana PGM1, PGM2; Bacillus subtilis subsp. subtilis str. 168 gpmI]
   note: natural substrates
   ids: KEGG R01518; MetaCyc 3PGAREARR-RXN,RXN-15513; SABIO-RK 7641; BRENDA BR17
2. 2-phospho-D-glycerate = phosphoenolpyruvate + H2O
   enzyme: phosphopyruvate hydratase (EC 4.2.1.11) [Homo sapiens ENO4, ENO1, ENO3, ENO2; Mus musculus Eno4, Eno1, Eno3, Eno2; Saccharomyces cerevisiae S288C ENO1, ENO2, ERR1, ERR2, ERR3; Escherichia coli K-12 eno; Arabidopsis thaliana ENO1, ENO2, ENO3; Bacillus subtilis subsp. subtilis str. 168 eno]
   note: natural substrates
   ids: KEGG R00658; MetaCyc 2PGADEHYDRAT-RXN; SABIO-RK 8; BRENDA BR3384
3. alpha-D-glucose 6-phosphate = beta-D-fructofuranose 6-phosphate
   enzyme: glucose-6-phosphate isomerase (EC 5.3.1.9) [Homo sapiens GPI; Mus musculus Gpi; Saccharomyces cerevisiae S288C PGI1; Escherichia coli K-12 pgi; Arabidopsis thaliana PGI1, PGIC; Bacillus subtilis subsp. subtilis str. 168 pgi]
   note: reversible; natural substrates
   ids: KEGG R02740; MetaCyc PGLUCISOM-RXN; BRENDA BR240
4. (S)-lactate + NAD+ = pyruvate + NADH + H+
   enzyme: L-lactate dehydrogenase (EC 1.1.1.27) [Homo sapiens LDHAL6A, LDHAL6B, LDHA, LDHB, LDHC; Mus musculus Ldha, Ldhb, Ldhc; Bacillus subtilis subsp. subtilis str. 168 ldh]; D-lactate dehydrogenase (EC 1.1.1.28) [Escherichia coli K-12 ldhA]; L-2-hydroxycarboxylate dehydrogenase (NAD+) (EC 1.1.1.337); malate dehydrogenase (EC 1.1.1.37) [Homo sapiens MDH1, MDH2, PHGDH; Mus musculus Mdh1, Mdh2; Saccharomyces cerevisiae S288C MDH2, MDH1, MDH3; Escherichia coli K-12 mdh; Arabidopsis thaliana MDH1, MDH2, MDH3, At1g53240, At3g15020, At3g47520, PMDH1, PMDH2; Bacillus subtilis subsp. subtilis str. 168 mdh]; L-2-hydroxycarboxylate dehydrogenase [NAD(P)+] (EC 1.1.1.375); malate dehydrogenase (oxaloacetate-decarboxylating) (EC 1.1.1.38) [Homo sapiens ME2; Mus musculus Me2; Saccharomyces cerevisiae S288C MAE1; Escherichia coli K-12 maeA; Bacillus subtilis subsp. subtilis str. 168 mleA, maeA, malS]
   note: natural substrates
   ids: KEGG R00703; MetaCyc L-LACTATE-DEHYDROGENASE-RXN; SABIO-RK 61; BRENDA BR29287
5. sedoheptulose 7-phosphate + D-glyceraldehyde 3-phosphate = D-ribose 5-phosphate + D-xylulose 5-phosphate
   enzyme: transketolase (EC 2.2.1.1) [Homo sapiens TKTL1, TKTL2, TKT; Mus musculus Tktl1, Tktl2, Tkt; Saccharomyces cerevisiae S288C TKL1, TKL2; Escherichia coli K-12 tktA, tktB; Arabidopsis thaliana TKL-1, TKL-2; Bacillus subtilis subsp. subtilis str. 168 tkt]; formaldehyde transketolase (EC 2.2.1.3)
   note: TPP-dependent enzyme (see R06863+R06861); natural substrates
   ids: KEGG R01641; MetaCyc 1TRANSKETO-RXN; BRENDA BR43957,BS320211
6. sedoheptulose 7-phosphate + D-glyceraldehyde 3-phosphate = D-erythrose 4-phosphate + D-fructose 6-phosphate
   enzyme: transketolase (EC 2.2.1.1) [Homo sapiens TKTL1, TKTL2, TKT; Mus musculus Tktl1, Tktl2, Tkt; Saccharomyces cerevisiae S288C TKL1, TKL2; Escherichia coli K-12 tktA, tktB; Arabidopsis thaliana TKL-1, TKL-2; Bacillus subtilis subsp. subtilis str. 168 tkt]; transaldolase (EC 2.2.1.2) [Homo sapiens TALDO1; Mus musculus Taldo1; Saccharomyces cerevisiae S288C TAL1, NQM1; Escherichia coli K-12 talA, talB; Bacillus subtilis subsp. subtilis str. 168 tal]
   note: natural substrates
   ids: KEGG R01827,R08575; MetaCyc TRANSALDOL-RXN; SABIO-RK 8744; BRENDA BR43958,BS409136
7. ATP + alpha-D-glucose = ADP + D-glucose 6-phosphate
   enzyme: glucokinase (EC 2.7.1.2) [Saccharomyces cerevisiae S288C EMI2, GLK1; Escherichia coli K-12 glk; Bacillus subtilis subsp. subtilis str. 168 glcK]; fructokinase (EC 2.7.1.4) [Escherichia coli K-12 mak; Arabidopsis thaliana At2g31390, At1g06030, At1g06020, At3g59480, At4g10260, At1g66430, At5g51830, At1g50390; Bacillus subtilis subsp. subtilis str. 168 gmuE]; allose kinase (EC 2.7.1.55) [Escherichia coli K-12 alsK]; N-acetylglucosamine kinase (EC 2.7.1.59) [Homo sapiens NAGK; Mus musculus Nagk; Saccharomyces cerevisiae S288C NGK1; Escherichia coli K-12 nagK]; N-acylmannosamine kinase (EC 2.7.1.60) [Homo sapiens GNE, NAGK; Mus musculus Gne, Nagk; Escherichia coli K-12 nanK]; glucose-6-phosphatase (EC 3.1.3.9) [Homo sapiens G6PC1, G6PC2, G6PC3; Mus musculus G6pc1, G6pc2, G6pc3]; hexokinase (EC 2.7.1.1) [Homo sapiens HKDC1, HK1, HK2, HK3, GCK; Mus musculus Hkdc1, Hk1, Hk2, Hk3, Gck; Saccharomyces cerevisiae S288C HXK1, HXK2; Arabidopsis thaliana HXK1, HXK2, HXK3, At3g20040, At1g47840, At4g37840]
   note: natural substrates
   ids: KEGG R00299; MetaCyc GLUCOKIN-RXN; SABIO-RK 6915,793,9175; BRENDA BR47759,BS452237
8. ATP + acetate = ADP + acetyl phosphate
   enzyme: acetate kinase (EC 2.7.2.1) [Escherichia coli K-12 ackA, eutP, eutQ; Bacillus subtilis subsp. subtilis str. 168 ackA]; propionate kinase (EC 2.7.2.15) [Escherichia coli K-12 tdcD]; carbamate kinase (EC 2.7.2.2) [Escherichia coli K-12 allK]; phosphoribosylglycinamide formyltransferase 1 (EC 2.1.2.2) [Homo sapiens GART; Mus musculus Gart; Saccharomyces cerevisiae S288C ADE8; Escherichia coli K-12 purN; Arabidopsis thaliana PUR3; Bacillus subtilis subsp. subtilis str. 168 purN]
   note: natural substrates
   ids: KEGG R00315; MetaCyc ACETATEKIN-RXN; SABIO-RK 71; BRENDA BR47820
9. ATP + 3-phospho-D-glycerate = ADP + 3-phospho-D-glyceroyl phosphate
   enzyme: phosphoglycerate kinase (GTP) (EC 2.7.2.10); phosphoglycerate kinase (EC 2.7.2.3) [Homo sapiens PGK1, PGK2; Mus musculus Pgk1, Pgk2; Saccharomyces cerevisiae S288C PGK1; Escherichia coli K-12 pgk; Arabidopsis thaliana PGK1, At1g56190, PGK3; Bacillus subtilis subsp. subtilis str. 168 pgk]
   note: natural substrates
   ids: KEGG R01512; MetaCyc PHOSGLYPHOS-RXN; SABIO-RK 6,7644; BRENDA BR47826,BS422744
10. ATP + pyruvate = ADP + phosphoenolpyruvate
   enzyme: pyruvate kinase (EC 2.7.1.40) [Homo sapiens PKM, PKLR; Mus musculus Pkm, Pklr; Saccharomyces cerevisiae S288C CDC19, PYK2; Escherichia coli K-12 pykF, pykA; Arabidopsis thaliana At4g26390, PKP1, PKP2, PKP3, PKP4; Bacillus subtilis subsp. subtilis str. 168 pyk]
   note: natural substrates
   ids: KEGG R00200; MetaCyc PEPDEPHOS-RXN; SABIO-RK 9; BRENDA BR47778
11. D-Ribose 5-phosphate = D-ribulose 5-phosphate
   enzyme: ribose-5-phosphate isomerase (EC 5.3.1.6) [Homo sapiens RPIA; Mus musculus Rpia; Saccharomyces cerevisiae S288C RKI1; Escherichia coli K-12 rpiA, rpiB; Arabidopsis thaliana RPI1, RPI2, RPI3, RPI4]
   note: natural substrates
   ids: KEGG R01056; MetaCyc RIB5PISOM-RXN; BRENDA BR237
12. D-Xylulose 5-phosphate + phosphate = acetyl phosphate + D-glyceraldehyde 3-phosphate + H2O
   enzyme: fructose-6-phosphate phosphoketolase (EC 4.1.2.22); phosphoketolase (EC 4.1.2.9)
   note: natural substrates
   ids: KEGG R01621; MetaCyc PHOSPHOKETOLASE-RXN; SABIO-RK 112; BRENDA BR6437
13. D-Fructose 6-phosphate + phosphate = acetyl phosphate + D-erythrose 4-phosphate + H2O
   enzyme: fructose-6-phosphate phosphoketolase (EC 4.1.2.22)
   note: natural substrates
   ids: KEGG R00761; MetaCyc FRUCTOSE-6-PHOSPHATE-PHOSPHOKETOLASE-RXN; SABIO-RK 36; BRENDA BR354,BS416819
14. D-ribulose 5-phosphate = D-xylulose 5-phosphate
   enzyme: ribulose-phosphate 3-epimerase (EC 5.1.3.1) [Homo sapiens RPEL1, RPE; Mus musculus Rpe; Saccharomyces cerevisiae S288C RPE1; Escherichia coli K-12 rpe; Arabidopsis thaliana RPE; Bacillus subtilis subsp. subtilis str. 168 rpe]; D-erythrulose 4-phosphate isomerase (EC 5.3.1.34)
   note: natural substrates
   ids: KEGG R01529; MetaCyc RIBULP3EPIM-RXN; SABIO-RK 62; BRENDA BR184
15. D-glyceraldehyde 3-phosphate + phosphate + NAD+ = 3-phospho-D-glyceroyl phosphate + NADH + H+
   enzyme: glyceraldehyde-3-phosphate dehydrogenase (phosphorylating) (EC 1.2.1.12) [Homo sapiens GAPDHS, GAPDH; Mus musculus Gapdhs, Gapdh; Saccharomyces cerevisiae S288C TDH1, TDH2, TDH3; Escherichia coli K-12 gapA; Arabidopsis thaliana GAPC1, GAPC2, GAPCP1, GAPCP2; Bacillus subtilis subsp. subtilis str. 168 gapA]; glyceraldehyde-3-phosphate dehydrogenase (NADP+) (phosphorylating) (EC 1.2.1.13) [Arabidopsis thaliana GAPA1, GAPA2, GAPB]; glyceraldehyde-3-phosphate dehydrogenase (NAD(P)+) (phosphorylating) (EC 1.2.1.59) [Bacillus subtilis subsp. subtilis str. 168 gapB]; glyceraldehyde-3-phosphate dehydrogenase (NADP+) (EC 1.2.1.9) [Arabidopsis thaliana ALDH11A3]
   note: NADP+ (ec 1.2.1.59, see R01063); natural substrates
   ids: KEGG R01061; MetaCyc GAPDHSYNEC-RXN_WOP,GAPOXNPHOSPHN-RXN; SABIO-RK 5,7844; BRENDA BR1125_WOP,BS424785
Gene names in square brackets are Swiss-Prot proteins with that EC number.